Reaction: NADH + an aldehyde = Alcohol + NAD(+)
Not balanced or not checked.
Compounds:
- NADH (MNXM10; chebi:57945), C21H27N7O14P2, charge -2, SMILES NC(=O)C1=CN([C@@H]2O[C@H](COP(=O)([O-])OP(=O)([O-])OC[C@H]3O[C@@H](N4C=NC5=C4N=CN=C5N)[C@H](O)[C@@H]3O)[C@@H](O)[C@H]2O)C=CC1
- an aldehyde (MNXM277; chebi:17478), CHO*, charge 0, SMILES [*]C=O
- Alcohol (MNXM730842; keggC:C00069), H4O*, charge 0, SMILES [H]O[*]([H])([H])[H]
- NAD(+) (MNXM8; chebi:57540), C21H26N7O14P2, charge -1, SMILES NC(=O)C1=CC=C[N+]([C@@H]2O[C@H](COP(=O)([O-])OP(=O)([O-])OC[C@H]3O[C@@H](N4C=NC5=C4N=CN=C5N)[C@H](O)[C@@H]3O)[C@@H](O)[C@H]2O)=C1

The same reaction in each source database:
- KEGG: Alcohol + NAD+ <=> Aldehyde + NADH + H+

Names: alcohol:NAD+ oxidoreductase; alcohol dehydrogenase [NAD(P)(+)]
EC numbers: 1.1.1.71 (alcohol dehydrogenase [NAD(P)(+)])
Source identifiers: KEGG R07326
MetaNetX MNXR149870
